cldnb (ZFIN:ZDB-GENE-010328-2)
Organism: Danio rerio
Type: Gene Ontology causal activity model

Annotated activities:
- cldnb acts causally upstream of or within regulation of sodium ion transport [PMID 23364531]
- cldnb acts causally upstream of or within neuromast development [PMID 19289112]